Pathway figure: Metabolic pathways of DEMs in C
Paper: Hydraulic strategies of Cunninghamia lanceolata under drought are shaped by native drought conditions. Jian Feng, et al. For Res (Fayettev). 2025;5(NA). PMC12979179, F6

Caption: Metabolic pathways of DEMs in C. lanceolata provenances under drought stress. FC (fold change) represents the ratio of metabolite abundance under drought vs control, and Log2 FC is the log-transformed value. Red indicates higher abundance under drought, while blue indicates lower abundance. Each rectangle represents a metabolic pathway, and the red text along the border indicates the pathway name. Heatmap cells within each pathway show relative changes of individual DEMs across provenances. Cells in black-framed rectangles use a pathway-specific Log2 FC color scale; other rectangles use the color scale shown in the top-left corner. Background colors are used to group pathways with similar physiological functions for visual clarity
